Pathway figure: Exploration of the signaling pathway of extracellular matrix (ECM)-receptor interaction in stem cells from human exfoliated deciduous teeth-conditioned medium (SHED-CM)
Paper: Conditioned media of stem cells from human exfoliated deciduous teeth contain factors related to extracellular matrix organization and promotes corneal epithelial wound healing. Shinri Sato, et al. Regen Ther. 2025 Jun;29(NA). PMC11960544, F3
Possible Homo sapiens genes, matched automatically to the figure's text: CD44, VWF, NPNT, CHAD, DMP1, MEPE, CD36, DSP, CD47

Caption: Exploration of the signaling pathway of extracellular matrix (ECM)-receptor interaction in stem cells from human exfoliated deciduous teeth-conditioned medium (SHED-CM). Kyoto Encyclopedia of Genes and Genomes (KEGG) pathway enrichment analysis of using the R package clusterProfiler and Bioconductor package pathview. The KEGG Pathway analysis included proteins detected in liquid chromatography-mass spectrometry analysis with quantification values ≥ 1 (log2 scale) higher in SHED-CM than in Dulbecco's Modified Eagle Medium (DMEM), which was a negative control. The detected proteins are shown in red
